Ortholog: protein HID1
KEGG ortholog K27894
Symbol: HID1

Diseases:
- Early infantile epileptic encephalopathy (H00606)

Functional classification:
- KEGG Orthology (KO) > Brite Hierarchies > Protein families: genetic information processing > Membrane trafficking
- Membrane trafficking > Endosome - Golgi transport > Others > Others

Genes in model organisms:
- Homo sapiens (human): HID1
- Mus musculus (house mouse): Hid1
- Drosophila melanogaster (fruit fly): CG8841
- Caenorhabditis elegans (nematode): hid-1
- Saccharomyces cerevisiae (budding yeast): ECM30
- Rattus norvegicus (rat): Hid1
- Danio rerio (zebrafish): hid1a, hid1b
- Schizosaccharomyces pombe (fission yeast): SPOM_SPAP27G11.12, ftp105

References:
- Harada H et al. Identification of DMC1, a novel gene in the TOC region on 17q25.1 that shows loss of expression in multiple human cancers. J Hum Genet 46:90-5 (2001) PMID:11281419
